CALHM1
Organism: Homo sapiens
Identifier: Q8IU99
Protein name: Calcium homeostasis modulator protein 1

Regulation collected from pathway and interaction resources:
1. Signalling regulators without a cited paper, each activates CALHM1: NACC2, SCN2A [KEGG]

Intercellular roles and location: intracellular, ion channel, plasma membrane, transmembrane, transporter